Organism: Homo sapiens
Source: UniProt tissue, tissue

Members (9):
ABCA3, BACH2, CRNN, ESRP1, ESRP2, POU2AF1, POU2F2, TBX21, TUBB1

Category: Cell